Organism: Homo sapiens
Source: CollecTRI
Content: signed transcription factor to target gene interactions collected from curated and text-mined resources

Activated targets (5):
- RB1 (RB transcriptional corepressor 1): TRRUST; PMID 19525977
- INVS (inversin): NTNU curated; PMID 17882273
- SMAD4 (SMAD family member 4): TRRUST; PMID 19525977
- CDKN1A (cyclin dependent kinase inhibitor 1A): TRRUST; PMID 19525977
- CDKN1B (cyclin dependent kinase inhibitor 1B): TRRUST; PMID 19525977

Repressed targets (3):
- ZEB1 (zinc finger E-box binding homeobox 1): TRRUST; PMID 22384255
- IRF7 (interferon regulatory factor 7): TRRUST; PMID 12374802
- CDK2 (cyclin dependent kinase 2): TRRUST; PMID 19525977

Targets with no sign in the literature, counted as activated by default (7):
- TP73 (tumor protein p73): TRRUST; PMID 19188449
- YY1 (YY1 transcription factor): TRRUST; PMID 11486036
- CLOCK (clock circadian regulator): TRRUST; PMID 14645221
- FOXP3 (forkhead box P3): IntAct; PMID 24944246
- CYP1B1 (cytochrome P450 family 1 subfamily B member 1): TRRUST; PMID 20631054
- NPAS2 (neuronal PAS domain protein 2): TRRUST; PMID 14645221
- LIN28A (lin-28 RNA binding posttranscriptional regulator A): TRRUST; PMID 24631505

Transcription factor: KAT2B (lysine acetyltransferase 2B)
